C5x-C8y:*-*:C2y+C2y+O5x-C8y+C8y+O1a; C5x-C8y:O5x+*-*+X:C2x+C2x-C8x+C8x
KEGG reaction class RC03352 (atom-type changes at the reaction centre, the different atoms and the matched atoms)

Substrate-product pairs
2,4,6-Trichlorophenol / 2,6-Dichloro-p-benzoquinone

Reactions
2,4,6-Trichlorophenol + FADH2 + Oxygen <=> 2,6-Dichloro-p-benzoquinone + FAD + H2O + Cl- (R05449)

Pathways
Chlorocyclohexane and chlorobenzene degradation (rn00361)
Microbial metabolism in diverse environments (rn01120)

Orthologs
flavin reductase [EC:1.5.1.37] (K15245)
chlorophenol-4-monooxygenase [EC:1.14.14.173 1.14.14.-] (K15246)
3,5,6-trichloropyridin-2-ol/2,4,6-trichlorophenol monooxygenase [EC:1.14.14.172 1.14.14.173] (K24293)
